Pathway: UDP-N-acetyl-alpha-D-glucosamine biosynthesis
Organism: Streptococcus pyogenes serotype M18 (strain MGAS8232)

Class: Nucleotide-sugar biosynthesis

Sub-pathway: N-acetyl-alpha-D-glucosamine 1-phosphate from alpha-D-glucosamine 6-phosphate (route II)
Step 2 of 2: Bifunctional protein GlmU, gene glmU (spyM18_0486), UniProt Q8P286, EC 2.7.7.23, 2.3.1.157
  alpha-D-glucosamine 1-phosphate + acetyl-CoA = N-acetyl-alpha-D-glucosamine 1-phosphate + CoA + H(+) [RHEA:13725]
  N-acetyl-alpha-D-glucosamine 1-phosphate + UTP + H(+) = UDP-N-acetyl-alpha-D-glucosamine + diphosphate [RHEA:13509]
  Cofactors: Mg(2+)
  Location: Cytoplasm
  Function: Catalyzes the last two sequential reactions in the de novo biosynthetic pathway for UDP-N-acetylglucosamine (UDP-GlcNAc). The C-terminal domain catalyzes the transfer of acetyl group from acetyl coenzyme A to glucosamine-1-phosphate (GlcN-1-P) to produce N-acetylglucosamine-1-phosphate (GlcNAc-1-P), which is converted into UDP-GlcNAc by the transfer of uridine 5-monophosphate (from uridine 5-triphosphate), a reaction catalyzed by the N-terminal domain.
  Evidence for the pathway: by sequence model

Sub-pathway: UDP-N-acetyl-alpha-D-glucosamine from N-acetyl-alpha-D-glucosamine 1-phosphate
Step 1 of 1: Bifunctional protein GlmU, gene glmU (spyM18_0486), UniProt Q8P286, EC 2.7.7.23, 2.3.1.157
  alpha-D-glucosamine 1-phosphate + acetyl-CoA = N-acetyl-alpha-D-glucosamine 1-phosphate + CoA + H(+) [RHEA:13725]
  N-acetyl-alpha-D-glucosamine 1-phosphate + UTP + H(+) = UDP-N-acetyl-alpha-D-glucosamine + diphosphate [RHEA:13509]
  Cofactors: Mg(2+)
  Location: Cytoplasm
  Function: Catalyzes the last two sequential reactions in the de novo biosynthetic pathway for UDP-N-acetylglucosamine (UDP-GlcNAc). The C-terminal domain catalyzes the transfer of acetyl group from acetyl coenzyme A to glucosamine-1-phosphate (GlcN-1-P) to produce N-acetylglucosamine-1-phosphate (GlcNAc-1-P), which is converted into UDP-GlcNAc by the transfer of uridine 5-monophosphate (from uridine 5-triphosphate), a reaction catalyzed by the N-terminal domain.
  Evidence for the pathway: by sequence model
